Pyruvate metabolism in Homo sapiens
Subsystem of Human-GEM, a genome-scale metabolic model of Homo sapiens. It holds 32 reactions and 43 genes.

1. Acetaldehyde:NAD+ oxidoreductase, EC 1.2.1.4, 1.2.1.5
   acetaldehyde + H2O + NAD+ → acetate + 2 H+ + NADH  (cytosol)
   Genes: ALDH3B1 or ALDH3A1 or ALDH3B2 or ALDH1A3
   Evidence: PMID 11790142, 2060039, 2549038, 4387261, 8155713, 8328987

2. (S)-malate:NAD+ oxidoreductase (decarboxylating), EC 1.1.1.38, 1.1.1.39
   malate + NAD+ → CO2 + NADH + pyruvate  (mitochondria)
   Genes: ME2 or ME3
   Evidence: PMID 15989682, 16171388, 4407365, 4778267, 7757881, 8106447

3. Pyruvate:carbon-dioxide ligase (ADP-forming), EC 6.4.1.1
   ATP + HCO3- + pyruvate → ADP + H+ + OAA + Pi  (mitochondria)
   Genes: PC
   Evidence: PMID 12437512, 7918683

4. GTP:oxaloacetate carboxy-lyase (adding GTP, EC 4.1.1.32
   GTP + OAA → CO2 + GDP + PEP  (mitochondria)
   Genes: PCK2
   Evidence: PMID 11851336, 14505680, 728402, 8325643, 8645161

5. (S)-Lactate:NAD+ oxidoreductase, EC 1.1.1.27
   H+ + NADH + pyruvate ⇌ L-lactate + NAD+  (mitochondria)
   Genes: LDHB
   Evidence: PMID 9927705, 18253497, 27618187
   Note: Mitochondrial LDH is contested: LDHB localises to the inner mitochondrial membrane and oxamate-sensitive lactate respiration was shown in HeLa mitochondria (PMID:27618187), but human vastus lateralis mitochondria had no LDH activity (PMID:12042361). The side of the inner membrane is not resolved.

6. (S)-Malate:NADP+ oxidoreductase(oxaloacetate-decarboxylating), EC 1.1.1.38, 1.1.1.40
   malate + NADP+ → CO2 + NADPH + pyruvate  (cytosol)
   Genes: RWDD2A or ME1
   Evidence: PMID 15989682, 16171388, 1935931, 4407365, 4778267, 7757881, 8106447

7. (S)-Malate:NADP+ oxidoreductase(oxaloacetate-decarboxylating), EC 1.1.1.38, 1.1.1.40
   malate + NADP+ → CO2 + NADPH + pyruvate  (mitochondria)
   Genes: ME2 or ME3
   Evidence: PMID 15989682, 16171388, 1935931, 4407365, 4778267, 7757881, 8106447

8. Acetyl-CoA hydrolase, EC 3.1.2.1
   acetyl-CoA + H2O → acetate + CoA + H+  (cytosol)
   Genes: ACOT12
   Evidence: PMID 11322891, 12545200, 16951743, 34392, 6151837, 7696329

9. Acetyl-CoA hydrolase, EC 3.1.2.1
   acetyl-CoA + H2O → acetate + CoA + H+  (mitochondria)
   Genes: ACOT12
   Evidence: PMID 11322891, 12545200, 16951743, 34392, 6151837, 7696329

10. GTP:oxaloacetate carboxy-lyase (adding GTP, EC 4.1.1.32
   GTP + OAA → CO2 + GDP + PEP  (cytosol)
   Genes: PCK1
   Evidence: PMID 11851336, 14505680, 728402, 8325643, 8645161

11. CTP:pyruvate 2-O-phosphotransferase, EC 2.7.1.40
   CDP + H+ + PEP → CTP + pyruvate  (cytosol)
   Genes: PKM or PKLR
   Evidence: PMID 1009117, 7154942

12. cytochrome P450 (acetone), EC 1.14.14.1
   acetone + H+ + NADPH + O2 → H2O + hydroxyacetone + NADP+  (cytosol)
   Genes: CYP2E1

13. cytochrome P450 (hydroxyacetone), EC 1.14.14.1
   H+ + hydroxyacetone + NADPH + O2 → 2 H2O + methylglyoxal + NADP+  (cytosol)
   Genes: CYP2E1

14. (R)-S-Lactoylglutathione methylglyoxal-lyase (isomerizing), EC 4.4.1.5
   GSH + methylglyoxal → (R)-S-lactoylglutathione  (cytosol)
   Genes: GLO1 or GLOD4

15. (R)-S-Lactoylglutathione hydrolase, EC 3.1.2.6
   (R)-S-lactoylglutathione + H2O → D-lactate + GSH + H+  (cytosol)
   Genes: HAGH or HAGHL

16. (R)-Lactaldehyde:NAD+ oxidoreductase (glutathione-formylating), EC 1.1.1.1
   (R)-S-lactoylglutathione + H+ + NADH ⇌ D-lactaldehyde + GSH + NAD+  (cytosol)
   Genes: ADHFE1 or ADH6 or ADH1A or ADH7 or ADH5 or ADH4 or ADH1C

17. (R)-Lactaldehyde:NAD+ 2-oxidoreductase, EC 1.2.1.3
   D-lactaldehyde + H2O + NAD+ → D-lactate + 2 H+ + NADH  (cytosol)
   Genes: ALDH3A2 or ALDH2 or ALDH1B1 or ALDH9A1 or ALDH7A1

18. aldose reductase (D-lactaldehyde), EC 1.1.1.21, 1.1.1.2
   D-lactaldehyde + H+ + NADPH → NADP+ + propane-1,2-diol  (cytosol)
   Genes: AKR7A2 or AKR1B1 or AKR1A1

19. propane-1,2-diol oxidation to D-lactaldehyde
   NAD+ + propane-1,2-diol → D-lactaldehyde + H+ + NADH  (cytosol)
   Genes: ADHFE1 or ADH6 or PTGR3 or ADH1A or ADH7 or ADH5 or ADH4 or ADH1C

20. propane-1,2-diol oxidation to lactaldehyde
   NAD+ + propane-1,2-diol → H+ + lactaldehyde + NADH  (cytosol)
   Genes: ADHFE1 or ADH6 or PTGR3 or ADH1A or ADH7 or ADH5 or ADH4 or ADH1C

21. Propane-1,2-diol:NADP+ 1-oxidoreductase, EC 1.1.1.21
   H+ + lactaldehyde + NADPH → NADP+ + propane-1,2-diol  (cytosol)
   Genes: AKR1B1 or AKR1B10

22. aldehyde dehydrogenase (NADP(+)) (lactaldehyde), EC 1.2.1.4, 1.2.1.5
   H2O + lactaldehyde + NAD+ → 2 H+ + L-lactate + NADH  (cytosol)
   Genes: ALDH3B1 or ALDH3A2 or ALDH3A1 or ALDH3B2 or ALDH9A1 or ALDH7A1

23. Lactaldehyde:NAD+ 1-oxidoreductase, EC 1.1.1.21
   H+ + methylglyoxal + NADH → lactaldehyde + NAD+  (cytosol)
   Genes: AKR1B1 or AKR1B10

24. aldose reductase (methylglyoxal), EC 1.1.1.21, 1.1.1.2
   H+ + methylglyoxal + NADPH → hydroxyacetone + NADP+  (cytosol)
   Genes: AKR7A2 or AKR1B1 or AKR1A1

25. aldose reductase (hydroxyacetone), EC 1.1.1.21, 1.1.1.2
   H+ + hydroxyacetone + NADPH → NADP+ + propane-1,2-diol  (cytosol)
   Genes: AKR7A2 or AKR1B1 or AKR1A1

26. glyoxylate and hydroxypyruvate reductase (methylglyoxal), EC 1.1.1.79, 1.1.1.81
   H+ + methylglyoxal + NADPH → D-lactaldehyde + NADP+  (cytosol)
   Genes: GRHPR

27. aldehyde dehydrogenase (NAD(+)) (lactaldehyde), EC 1.2.1.3
   H2O + lactaldehyde + NAD+ → 2 H+ + L-lactate + NADH  (mitochondria)
   Genes: ALDH2 or ALDH1B1 or ALDH9A1 or ALDH7A1

28. (R)-S-Lactoylglutathione hydrolase, EC 3.1.2.6
   (R)-S-lactoylglutathione + H2O → D-lactate + GSH + H+  (mitochondria)
   Genes: HAGH or HAGHL

29. (R)-Lactate:ferricytochrome-c 2-oxidoreductase, EC 1.1.2.4
   D-lactate + 2 ferricytochrome C → 2 ferrocytochrome C + 2 H+ + pyruvate  (mitochondria)
   Genes: LDHD
   Evidence: PMID 12127981, 30931947, 31638601, 38413804

30. glycerone-phosphate phosphate-lyase (methylglyoxal-forming)
   DHAP → methylglyoxal + Pi  (cytosol)
   Evidence: PMID 25709564

31. glycerone-phosphate phosphate-lyase (methylglyoxal-forming), EC 4.2.3.3
   D-glyceraldehyde 3-phosphate → methylglyoxal + Pi  (cytosol)

32. Lactaldehyde Dehydrogenase, Mitochondrial, EC 1.2.1.3
   D-lactaldehyde + H2O + NAD+ → D-lactate + 2 H+ + NADH  (mitochondria)
   Genes: ALDH18A1 or ALDH2 or ALDH5A1 or ALDH6A1 or ALDH1B1 or ALDH4A1
   Evidence: PMID 15987839, 2296157, 6487654

Genes: ALDH3B1, ALDH3A1, ALDH3B2, ALDH1A3, GLO1, GLOD4, AKR1B1, AKR1B10, HAGH, HAGHL, LDHD, ME2, ME3, RWDD2A, ME1, ACOT12, PCK1, PCK2, PC, PKM, PKLR, AKR7A2, AKR1A1, CYP2E1, GRHPR, ADHFE1, ADH6, ADH1A, ADH7, ADH5, ADH4, ADH1C, ALDH3A2, ALDH9A1, ALDH7A1, ALDH2, ALDH1B1, PTGR3, LDHB, ALDH18A1, ALDH5A1, ALDH6A1, ALDH4A1